# RDH14 (Retinol dehydrogenase 14, Q9HBH5), Homo sapiens

Lipid metabolism enzyme curated in SwissLipids (SLP:000001788). Curated reactions: 2.

1. all-trans-retinal + NADPH + H(+) => all-trans-retinol + NADP(+) (RHEA:25035)
2. 1 all-trans-retinol + 1 NADP+ => 1 NADPH + 1 H+ + 1 All-trans-retinal (RHEA:25034)